enabled by trpv1 Drer
Organism: Danio rerio
Type: Gene Ontology causal activity model
Gene products: trpv1

Activities:
1. activity of trpv1 [mutant phenotype: PMID 32251938]
   part of: flagellated sperm motility [PMID 32251938]